antigen KI-67
KEGG ortholog K17582
Symbol: MKI67

Functional classification:
KEGG Orthology (KO) > Brite Hierarchies > Protein families: metabolism > Protein phosphatases and associated proteins
Protein phosphatases and associated proteins > Protein serine/threonine phosphatases > Phosphoprotein phosphatases (PPPs) > Protein phosphatase-1 > PP1-interacting proteins (PIPs)

Genes in model organisms:
Homo sapiens (human): MKI67
Mus musculus (house mouse): Mki67
Rattus norvegicus (rat): Mki67
Danio rerio (zebrafish): mki67

References:
Takagi M et al. A novel nucleolar protein, NIFK, interacts with the forkhead associated domain of Ki-67 antigen in mitosis. J Biol Chem 276:25386-91 (2001) doi:10.1074/jbc.M102227200
